Tnc: innate immunity interactions
Curated in InnateDB. Organism: Mus musculus.

- Lgals3 interacts with Tnc (physical association). solid phase assay, PMID 7539053
- Tnc interacts with Mag (physical association). solid phase assay, brain, PMID 10220110